TNFRSF14: innate immunity interactions
Curated in InnateDB. Organism: Homo sapiens.

RAD21 interacts with TNFRSF14 (physical association). two hybrid, PMID 22145905
TNFRSF14 interacts with LTA (physical association). solid phase assay, PMID 11164894
TNFRSF14 interacts with TNFSF14 (physical association). solid phase assay, PMID 11164894; affinity chromatography technology, PMID 10318773